Molecular Mechanisms of Environmental Enrichment: Impairments in Akt/GSK3B, Neurotrophin-3 and CREB Signaling
Molecular Mechanisms of Environmental Enrichment: Impairments in Akt/GSK3β, Neurotrophin-3 and CREB Signaling. Yuan-Shih Hu, et al. PLoS One. 2013;8(5):e64460. PMC3660250, F8

Experience in environmental enrichment upregulates the expression of several neurotrophic factors, i.e., brain derived neurotrophic factor (BDNF) and nerve growth factor (NGF). Upregulation of insulin growth factor 1 (IGF-1) is observed in the hippocampus of APPswe/PS1ΔE9 but not wild type mice, while upregulation of neurotrophin-3 (NT-3) is observed in the hippocampi of wild type but not APPswe/PS1ΔE9 mice. Upregulation of tissue plasminogen activator (tPA) suggests that upregulation of BDNF signaling may be enhanced by the conversion of immature BDNF into the mature form by plasmin. Based on the observed upregulation of the BDNF receptor tyrosine kinase B (TrkB), we hypothesize that neurotrophin binding to their receptors activates intracellular signaling cascades. Intracellularly, several pathways are activated: Protein kinase B (Akt) is phosphorylated, and may downregulate glycogen synthase kinase β (GSK3β) activity that in turn, results in downregulation of tau phosphorylation. This pathway is blocked in the APPswe/PS1ΔE9 mice. Alternatively, a Mitogen-activated protein kinase pathway Ras/Raf/MEK/MAPK, 40S ribosomal protein S6 kinase and mitogen- and stress-activated protein kinase (RSK2/MSK) signaling might be activated following neurotrophin activation. In addition, neurotransmitter (i.e., NMDAR)-induced Ca2+/calmodulin-dependent protein kinase cascade is activated. These pathways lead to upregulation of CREB phosphorylation in wild type mice, which in turn, regulates gene expression necessary for the formation of long-term memory, including BDNF and IGF-2.

Automatic matches of the figure's words to Homo sapiens gene names (unchecked): PLG, IGF1, IGF2, IGF1R, GSK3B
